MDC1
Organism: Homo sapiens
Identifier: Q14676
Protein name: Mediator of DNA damage checkpoint protein 1

Regulation collected from pathway and interaction resources:
1. CSNK2A1 (Casein kinase II subunit alpha) activates MDC1 [ACSN, HINT, HPRD, PhosphoSite, SIGNOR, SPIKE, iPTMnet, phosphoELM; PMID 15066279, 18006705, 18411308, 18583988, 19118383, 20471329, 20507565, 20533398, 21118972, 21576760, 21592330, 30898438, 18678890, 20711462, 19230643]
2. H2AX (Histone H2AX) activates MDC1 [BioGRID, DIP, HINT, HPRD, IntAct, LMPID, Lit-BM-17, SIGNOR, SPIKE, Wang; PMID 23620287, 19234442, 20159462, 21293379, 12607005, 16377563, 18583988, 21622030, 14519663, 18001824, 18001825, 15201865, 21676867, 16427009]
3. ATM (Serine-protein kinase ATM) activates MDC1 [HINT, HPRD, IntAct, PhosphoPoint, PhosphoSite, REACH, RLIMS-P, SIGNOR, SPIKE, Sparser, Wang, iPTMnet; PMID 12607005, 18006705, 21705321, 22234877, 28193847, 22234878, 12607003, 17145710, 17525332]
4. CHEK2 (Serine/threonine-protein kinase Chk2) acts on MDC1 [HPRD, PhosphoPoint, SPIKE; PMID 12551934, 12607004, 12919958]
5. CSNK2A1+CSNK2B complex activates MDC1 [SPIKE; PMID 18411307, 18772547]
6. ASF1A (Histone chaperone ASF1A) activates MDC1 [SIGNOR; PMID 33503415]
7. ATR (Serine/threonine-protein kinase ATR) acts on MDC1 [HPRD, PhosphoSite, SPIKE, iPTMnet, phosphoELM; PMID 18077418]
8. L3MBTL2 (Lethal(3)malignant brain tumor-like protein 2) activates MDC1 [SIGNOR; PMID 31225475]
9. SP1 (Transcription factor Sp1) activates MDC1 [SPIKE; PMID 18173747]
10. STAT1 (Signal transducer and activator of transcription 1-alpha/beta) activates MDC1 [SPIKE; PMID 15784679]
11. Signalling regulators without a cited paper, each acts on MDC1: CDK2, CHEK1 [HPRD, PhosphoSite, iPTMnet, phosphoELM]; PLK1 [PhosphoSite]
12. Signalling regulators without a cited paper, each inhibits MDC1: UBE2N [Wang]
13. BRCA1 (Breast cancer type 1 susceptibility protein) induces transcription of MDC1 [TRRUST; PMID 22942284]
14. FOXP3 (Forkhead box protein P3) regulates transcription of MDC1 [HTRIdb; PMID 20554955]
15. STAT3 (Signal transducer and activator of transcription 3) induces transcription of MDC1 [TRRUST, DoRothEA confidence D; PMID 20804538]
16. Phosphorylation at Thr4 by ATM [PhosphoSite, RLIMS-P; PMID 22234878]; PLK1 [PhosphoSite]
17. Phosphorylation at Ser20 by PLK1 [PhosphoSite]
18. Phosphorylation at Thr98 by ATM [PhosphoSite, REACH, Sparser; PMID 21705321, 22234877]
19. Phosphorylation at Ser218 by CSNK2A1 [PhosphoSite]
20. Phosphorylation at Thr220 by CSNK2A1 [PhosphoSite]
21. Phosphorylation at Ser299 by CSNK2A1 [HPRD, PhosphoSite, SIGNOR, phosphoELM; PMID 18678890]
22. Phosphorylation at Thr301 by CSNK2A1 [HPRD, PhosphoSite, SIGNOR, phosphoELM; PMID 18678890]
23. Phosphorylation at Ser329 by CSNK2A1 [HPRD, PhosphoSite, phosphoELM]
24. Phosphorylation at Thr331 by CSNK2A1 [HPRD, PhosphoSite, phosphoELM]
25. Phosphorylation at Thr341 by CDK2 [HPRD, PhosphoSite, phosphoELM]
26. Phosphorylation at Ser376 by CSNK2A1 [HPRD, PhosphoSite, SIGNOR, phosphoELM; PMID 18678890]
27. Phosphorylation at Thr378 by CSNK2A1 [HPRD, PhosphoSite, SIGNOR, phosphoELM; PMID 18678890]
28. Phosphorylation at Ser402 by CSNK2A1 [HPRD, PhosphoSite, phosphoELM]
29. Phosphorylation at Thr404 by CSNK2A1 [HPRD, PhosphoSite, phosphoELM]
30. Phosphorylation at Ser453 by CSNK2A1 [HPRD, PhosphoSite, phosphoELM]
31. Phosphorylation at Thr455 by CSNK2A1 [HPRD, PhosphoSite, SIGNOR, phosphoELM; PMID 18678890]
32. Phosphorylation at Ser513 by ATR [HPRD, PhosphoSite, phosphoELM]
33. Phosphorylation at Thr523 by CHEK1 [HPRD, PhosphoSite, phosphoELM]
34. Phosphorylation at Thr847 by PLK1 [PhosphoSite]
35. Phosphorylation at Ser1068 by CDK2 [HPRD, PhosphoSite, phosphoELM]
36. Phosphorylation at Thr1630 by CDK2 [HPRD, PhosphoSite, phosphoELM]
37. Binding partners, no direction known: CDC27 [BioGRID, HINT; PMID 22942284, 17827148, 19826003]; MDC1 [HINT, HPRD; PMID 16049003, 16377563, 20159462, 21293379, 22139841, 22234877, 22234878, 12607005, 14519663]; MRE11 [HINT, SPIKE, Wang; PMID 12607003, 12607005, 18583988, 17145710]; MRE11+NBN+RAD50 [SPIKE; PMID 15279781]; NSD2 [DIP, IntAct; PMID 21293379]; RAD50 [HINT, SPIKE, Wang; PMID 12607005, 18583988, 17145710]; SMC1A [HPRD, SPIKE; PMID 12607005, 17145710]; TOPBP1 [BioGRID, HINT; PMID 23891287, 21482717]; UIMC1 [BioGRID, HINT; PMID 21857162, 21622030, 24240613]; USP28 [HPRD, SPIKE; PMID 16901786]

Intercellular roles and location: intracellular
NetPath pathways: Thymic stromal lymphopoietin (TSLP)